Possible Homo sapiens genes, matched automatically to the figure's text: TGFBR2, TGFBR1, RHO, SKI

Caption: TGF-β signaling. TGF-β binds and activates its receptor (TGFBR). In the canonical pathway, the active complex proceeds to phosphorylate Smad 2 and Smad 3 proteins, which recruit Smad 4 to form a Smad2/3-Smad4 complex. This complex translocates to the nucleus, activating the transcription of TGF-β target genes that affect cell proliferation, cell death, and extracellular matrix (ECM) destruction. TGF-β signaling can be antagonized at the receptor level by Smad 7. The proto-oncoproteins Ski and SnoN also negatively regulate the TGF-β signaling by directly interacting with the Smad2/3-Smad4 complex.
Paper: Molecular Mechanisms of Thoracic Aortic Dissection. Darrell Wu, et al. J Surg Res. ;184(2):907-924. PMC3788606, F3
Pathway figure: TGFB signaling
